Possible Homo sapiens genes, matched automatically to the figure's text: ZEB1, HK3, HK2, HGF, ALDOA, CDH1, ENO1

Caption: Interplay of glycolysis pathway with EMT factors. Enzymes are depicted in yellow font, EMT-related factors are depicted in red font. → denotes induction; ⊣ denotes inhibition. Yellow dots indicate intermediate reactions that are not depicted.
Paper: EMT Factors and Metabolic Pathways in Cancer. Ilias Georgakopoulos-Soares, et al. Front Oncol. 2020;10:499. PMC7154126, F1
Pathway figure: Interplay of glycolysis pathway with EMT factors
